# CUX1 (cut like homeobox 1)

Organism: Homo sapiens
Source: OmniPath curated transcription factor targets

Targets, with the resources that list them (12):
- CDKN1B (cyclin dependent kinase inhibitor 1B): CollecTRI, DoRothEA, ExTRI, NTNU.Curated, Pavlidis2021, TRRUST; PMID 11969263, 18356167, 19332113
- CFTR (CF transmembrane conductance regulator): CollecTRI, DoRothEA, ExTRI, GEREDB, TRRUST; PMID 10075672
- CR2 (complement C3d receptor 2): CollecTRI, DoRothEA, JASPAR, TRRUST; PMID 19487031
- CYBB (cytochrome b-245 beta chain): CollecTRI, DoRothEA, ExTRI, Pavlidis2021, TRRUST; PMID 14605447, 15618156, 18765732, 1885602, 8663528
- ECT2 (epithelial cell transforming 2): CollecTRI, DoRothEA, DoRothEA-A, ExTRI, HTRI, HTRIdb, Pavlidis2021, TFactS, TRRUST; PMID 19015243, 21886810
- FTO (FTO alpha-ketoglutarate dependent dioxygenase): ARACNe-GTEx, CollecTRI, DoRothEA, ReMap, TRRUST; PMID 23341774
- HIF1AN (hypoxia inducible factor 1 subunit alpha inhibitor): CollecTRI, ExTRI, HTRI, HTRIdb, NTNU.Curated; PMID 17682059
- KIF23 (kinesin family member 23): CollecTRI, DoRothEA, ExTRI, HTRI, HTRIdb, Pavlidis2021, TFactS; PMID 19015243
- NCAM1 (neural cell adhesion molecule 1): CollecTRI, DoRothEA, ExTRI, PAZAR, Pavlidis2021; PMID 7910552, 7916260, 1679021, 2325642
- PIK3IP1 (phosphoinositide-3-kinase interacting protein 1): CollecTRI, ExTRI, NTNU.Curated, SIGNOR; PMID 24316979
- RACGAP1 (Rac GTPase activating protein 1): CollecTRI, DoRothEA, DoRothEA-A, ExTRI, HTRI, HTRIdb, Pavlidis2021, TFactS, TRRUST; PMID 19015243, 21886810
- WNT5A (Wnt family member 5A): CollecTRI, DoRothEA, ExTRI, GEREDB, TRRUST; PMID 17227781, 23359789
